Pathway: CTP biosynthesis via de novo pathway
Organism: Acaryochloris marina (strain MBIC 11017)

Class: Pyrimidine metabolism

Sub-pathway: CTP from UDP
Step 2 of 2: CTP synthase, gene pyrG (AM1_2914), UniProt B0CBC7, EC 6.3.4.2
  UTP + L-glutamine + ATP + H2O = CTP + L-glutamate + ADP + phosphate + 2 H(+) [RHEA:26426]
  L-glutamine + H2O = L-glutamate + NH4(+) [RHEA:15889]
  UTP + NH4(+) + ATP = CTP + ADP + phosphate + 2 H(+) [RHEA:16597]
  Regulation: Allosterically activated by GTP, when glutamine is the substrate; GTP has no effect on the reaction when ammonia is the substrate. The allosteric effector GTP functions by stabilizing the protein conformation that binds the tetrahedral intermediate(s) formed during glutamine hydrolysis. Inhibited by the product CTP, via allosteric rather than competitive inhibition.
  Evidence for the pathway: by sequence model
